flavin biosynthesis III (fungi) (MetaCyc pathway)

11 reactions in ModelSEED biochemistry, ordered through shared intermediates.

1. 3 H2O + GTP => PPi + Formate + 2 H+ + 2,5-Diamino-6-(5'-phosphoribosylamino)-4-pyrimidineone
  GTP 7,8-8,9-dihydrolase (diphosphate-forming), rxn00300; EC 3.5.4.25
2. NADH + H+ + 2,5-Diamino-6-(5'-phosphoribosylamino)-4-pyrimidineone <=> NAD + 2,5-diamino-6-ribitylamino-4(3H)-pyrimidinone 5'-phosphate
  2,5-diamino-6-(5-phospho-D-ribitylamino)pyrimidin-4(3H)-one:NAD+ 1'-oxidoreductase, rxn10504; EC 1.1.1.302; dG'0 -8.0 +/- 0.4 kcal/mol (eQuilibrator)
3. 2,5-diamino-6-ribitylamino-4(3H)-pyrimidinone 5'-phosphate + NAD-P-OR-NOP <=> H+ + 2,5-Diamino-6-(5'-phosphoribosylamino)-4-pyrimidineone + NADH-P-OR-NOP
  2,5-diamino-6-(ribosylamino)-4(3H)-pyrimidinone 5'-phosphate reductase, rxn20829; EC 1.1.1.302
4. NADPH + H+ + 2,5-Diamino-6-(5'-phosphoribosylamino)-4-pyrimidineone <=> NADP + 2,5-diamino-6-ribitylamino-4(3H)-pyrimidinone 5'-phosphate
  2,5-diamino-6-(5-phospho-D-ribitylamino)pyrimidin-4(3H)-one:NADP+ 1'-oxidoreductase, rxn10505; EC 1.1.1.302; dG'0 -8.0 +/- 0.4 kcal/mol (eQuilibrator)
5. H2O + 5-Amino-6--5-phosphoribitylaminouracil => Phosphate + 4--1-D-Ribitylamino-5-aminouracil
  R07280, rxn05039; EC 3.1.3.-, 3.1.3.104; dG'0 -3.6 +/- 0.3 kcal/mol (eQuilibrator)
6. 4--1-D-Ribitylamino-5-aminouracil + 3-4-dihydroxy-2-butanone4-phosphate => 2 H2O + Phosphate + 6-7-Dimethyl-8--1-D-ribityllumazine
  5-amino-6-(D-ribitylamino)uracil butanedionetransferase, rxn03080; EC 2.5.1.78
7. 2 6-7-Dimethyl-8--1-D-ribityllumazine => Riboflavin + 4--1-D-Ribitylamino-5-aminouracil
  6,7-Dimethyl-8-(1-D-ribityl)lumazine:6,7-dimethyl-8-(1-D-ribityl)lumazine 2,3-butanediyltransferase, rxn00048; EC 2.5.1.9
8. ATP + Riboflavin <=> ADP + FMN + H+
  ATP:riboflavin 5'-phosphotransferase, rxn00392; EC 2.7.1.26; dG'0 4.9 +/- 0.8 kcal/mol (eQuilibrator)
9. ATP + FMN + H+ <=> PPi + FAD
  ATP:FMN adenylyltransferase, rxn00122; EC 2.7.7.2
10. D-Ribulose5-phosphate => Formate + H+ + 3-4-dihydroxy-2-butanone4-phosphate
  D-ribulose 5-phosphate formate-lyase (L-3,4-dihydroxybutan-2-one 4-phosphate-forming), rxn05040; EC 4.1.99.12; dG'0 -18.8 +/- 0.6 kcal/mol (eQuilibrator)
11. NH3 + 5-Amino-6--5-phosphoribitylaminouracil => H2O + H+ + 2,5-diamino-6-ribitylamino-4(3H)-pyrimidinone 5'-phosphate
  2,5-diamino-6-ribitylamino-4(3H)-pyrimidinone 5'-phosphate deaminase, rxn10506; EC 3.5.4.-

Classes: Flavin Biosynthesis; Vitamin Biosynthesis; Cofactor, Prosthetic Group, Electron Carrier, and Vitamin Biosynthesis

Contains: flavin biosynthesis IV (mammalian)